Regulated entity: CASK
Type: protein
Organism: Homo sapiens
Identifier: O14936
Protein name: Peripheral plasma membrane protein CASK

Curated causal relations that act on it:
1. APBA1 (Amyloid-beta A4 precursor protein-binding family A member 1) up-regulates the activity of CASK by binding.
  Evidence (PMID 11036064; Chlorocebus aethiops): Interaction with Munc18 increases Mint1 binding to CASK.
2. KIRREL3 (Kin of IRRE-like protein 3) up-regulates the activity of CASK by binding.
  Evidence (PMID 33853164; Homo sapiens, cerebellum): A Missense De Novo Variant in the CASK-interactor KIRREL3 Gene Leading to Neurodevelopmental Disorder with Mild Cerebellar Hypoplasia. KIRREL3 is a gene important for the central nervous system development-in particular for the process of neuronal migration, axonal fasciculation, and synaptogenesis-and colocalizes and cooperates in neurons with CASK gene.
3. SDC4 (Syndecan-4) up-regulates the activity of CASK by binding.
  Evidence (PMID 12241528; Homo sapiens): PDZ domain-containing scaffold proteins (syntenin and CASK) bind to the C-terminus of the syndecan-4 cytoplasmic domain and co-ordinate clustering of receptors and connection to the actin cytoskeleton.
4. CDK5 (Cyclin-dependent kinase 5) up-regulates the activity of CASK by phosphorylation.
  Evidence (PMID 18054859; Homo sapiens): Cdk5 promotes synaptogenesis by regulating the subcellular distribution of the MAGUK family member CASK. We found that Cdk5 phosphorylates and regulates CASK distribution to membranes.
5. ID1 (DNA-binding protein inhibitor ID-1) acts, with unknown effect, on CASK by binding.
  Evidence (PMID 15694377; Homo sapiens): We identified a novel CASK-interacting protein, inhibitor of differentiation 1 (Id1)